TWEAK signalling
Organism: Homo sapiens
Source: CellChatDB v2

Ligand -> receptor pairs (+ joins subunits):
- TNFSF12 -> TNFRSF12A (secreted signaling; KEGG: hsa04060)

Ligand-side genes: TNFSF12 (Tumor necrosis factor ligand superfamily member 12)
Receptor genes: TNFRSF12A (Tumor necrosis factor receptor superfamily member 12A)